ZNF773 protein (gene ZNF773, UniProt A6QPU7, BMDBP01651)

Organism: Bos taurus
Type: enzyme
General function: Involved in nucleic acid binding

Associated metabolites:
trans-Aconitic acid; Zinc